Reaction: S-adenosyl-L-homocysteine + Premithramycin A3 + H(+) = S-adenosyl-L-methionine + premithramycin A3'
Mass and charge balanced.
Compounds:
- S-adenosyl-L-homocysteine (MNXM1102167; chebi:57856), C14H20N6O5S, charge 0, SMILES NC1=NC=NC2=C1N=CN2[C@@H]1O[C@H](CSCC[C@H]([NH3+])C(=O)[O-])[C@@H](O)[C@H]1O
- Premithramycin A3 (MNXM1371086; chebi:32048), C41H52O18, charge 0, SMILES CO[C@@H]1C(O)=C(C(C)=O)C(=O)[C@@]2(O[C@H]3C[C@@H](O[C@H]4C[C@@H](O[C@H]5C[C@](C)(O)[C@H](O)[C@@H](C)O5)[C@@H](O)[C@@H](C)O4)[C@H](O)[C@@H](C)O3)C(=O)C3=C(O)C4=C(O)C(C)=C(O)C=C4C=C3C[C@@H]12
- H(+) (MNXM1; mnx:PROTON), H, charge 1, SMILES [H+]
- S-adenosyl-L-methionine (MNXM1363767; chebi:59789), C15H23N6O5S, charge 1, SMILES C[S+](CC[C@H]([NH3+])C(=O)[O-])C[C@H]1O[C@@H](N2C=NC3=C2N=CN=C3N)[C@H](O)[C@@H]1O
- premithramycin A3' (MNXM1372054; chebi:32049), C40H50O18, charge 0, SMILES CO[C@@H]1C(O)=C(C(C)=O)C(=O)[C@@]2(O[C@H]3C[C@@H](O[C@H]4C[C@@H](O[C@H]5C[C@](C)(O)[C@H](O)[C@@H](C)O5)[C@@H](O)[C@@H](C)O4)[C@H](O)[C@@H](C)O3)C(=O)C3=C(O)C4=C(O)C=C(O)C=C4C=C3C[C@@H]12

The same reaction in each source database:
- KEGG: Premithramycin A3' + S-Adenosyl-L-methionine <=> Premithramycin A3 + S-Adenosyl-L-homocysteine
- MetaCyc: S-adenosyl-L-methionine + 9-demethylpremithramycin A3 => premithramycin A3 + S-adenosyl-L-homocysteine + H+

Names: S-adenosyl-L-methionine:premithramycin-A3' C-methyltransferase
EC numbers: 2.1.1; 2.1.1.-
Source identifiers: KEGG R06719, MetaCyc RXN-13378
MetaNetX MNXR197974
